FAD (Homo sapiens): relations recorded in Recon X
These relations were computed from reaction records, so a cited paper may support only one of the underlying steps.

FAD is produced from (25S)-3alpha,7alpha,12alpha-trihydroxy-5beta-cholestanoyl-CoA; 3alpha,7alpha-dihydroxy-5beta-cholest-24-enoyl-CoA [PMID 11181649]; 4(R),8-dimethyl-trans-2-nonenoyl-CoA [PMID 9469587, 9819701, 10407780]; 5alpha-cholesta-7,24-dien-3beta-ol [PMID 17984220, 19520779, 19520780]; FADH2(2-) [PMID 10620517, 17466261]; FMN(3-) [PMID 16643857, 17049878]; NAD(1-) [PMID 10620517]; arachidonate [PMID 8651708]; coenzyme Q10; desmosterol [PMID 17984220, 19520779, 19520780]; fumarate(2-) [PMID 6945861]; zymosterol [PMID 17984220, 19520779, 19520780].
FAD is used to produce (3Z,6Z)-dodecadienoyl-CoA [PMID 20195903, 20490924]; (6R)-5,10-methylenetetrahydrofolate(2-) [PMID 10444331]; (6Z,9Z,12Z,15Z)-octadecatetraenoyl-CoA; (S)-3-hydroxydecanoyl-CoA [PMID 1730577, 1912723, 7318031]; (S)-3-hydroxylauroyl-CoA [PMID 1730577]; (S)-3-hydroxyoctadecanoyl-CoA [PMID 11751554]; (S)-3-hydroxypalmitoyl-CoA [PMID 9510849]; (S)-3-hydroxytetradecanoyl-CoA [PMID 11427448]; 1-pyrroline-5-carboxylate [PMID 10192398]; 2-methylcrotonoyl-CoA(4-) [PMID 11013134]; 3-methylbut-2-enoyl-CoA(4-) [PMID 9214289]; 4(R),8-dimethyl-trans-2-nonenoyl-CoA [PMID 9469587, 9819701, 10407780]; FADH2(2-) [PMID 10620517, 17466261]; FMN(3-) [PMID 1315502]; N-acylsphingosine [PMID 9188692]; NAD(1-) [PMID 10620517]; acetyl-CoA(4-) [PMID 2565344, 3035565, 9469587, 9714723, 11591435, 20195903 and 1 more]; acryloyl-CoA(4-) [PMID 2565344, 3035565, 7698750, 8276399, 12359132, 12359260 and 1 more]; adenosine 5'-monophosphate [PMID 1315502]; arachidonoyl-CoA(4-); betaine aldehyde [PMID 15321791]; butyryl-CoA(4-) [PMID 20195903, 20490924]; crotonoyl-CoA(4-) [PMID 2565344]; decanoyl-CoA(4-) [PMID 20195903, 20490924]; formaldehyde [PMID 1123190, 10767172].
FAD is used to produce fumarate(2-) [PMID 6945861]; gamma-linolenoyl-CoA(4-); glycerone phosphate(2-); glycine [PMID 10444331]; lauroyl-CoA(4-) [PMID 20195903, 20490924]; methacrylyl-CoA [PMID 11013134]; myristoyl-CoA(4-) [PMID 20195903, 20490924]; nonanoyl-CoA; octanoyl-CoA(4-) [PMID 20195903, 20490924]; palmitoyl-CoA(4-) [PMID 2565344, 3035565]; pentanoyl-CoA; propionyl-CoA(4-) [PMID 2565344]; sarcosine [PMID 1123190, 10767172]; stearoyl-CoA(4-).
FAD reacts with (4Z,7Z,10Z,13Z,16Z)-docosapentaenoyl-CoA; (4Z,7Z,10Z,13Z,16Z,19Z)-docosahexaenoyl-CoA [PMID 2565344, 3035565]; (6S)-5,6,7,8-tetrahydrofolate(2-) [PMID 10444331]; (6Z,9Z,12Z,15Z)-octadecatetraenoyl-CoA [PMID 20195903, 20490924]; (E)-hexadec-2-enoyl-CoA(4-); 2-methylbutanoyl-CoA(4-) [PMID 11013134]; L-proline [PMID 10192398]; N,N-dimethylglycine [PMID 1123190, 10767172]; N-acylsphinganine [PMID 9188692]; all-cis-icosa-8,11,14-trienoyl-CoA; alpha-linolenoyl-CoA [PMID 20195903, 20490924]; arachidonoyl-CoA(4-) [PMID 2565344, 3035565]; butyryl-CoA(4-) [PMID 2565344, 20195903, 20490924]; choline [PMID 15321791]; coenzyme A(4-) [PMID 2565344, 3035565, 9469587, 9714723, 11591435, 20195903 and 1 more]; decanoyl-CoA(4-) [PMID 1730577, 1912723, 7318031, 20195903, 20490924]; gamma-linolenoyl-CoA(4-) [PMID 20195903, 20490924]; glutaryl-CoA(5-); icosanoyl-CoA; isobutyryl-CoA(4-) [PMID 11013134]; isovaleryl-CoA(4-) [PMID 9214289]; lauroyl-CoA(4-) [PMID 1730577, 20195903, 20490924]; myristoyl-CoA(4-) [PMID 2565344, 11427448, 20195903, 20490924]; nonanoyl-CoA; octanoyl-CoA(4-) [PMID 2565344, 3035565, 20195903, 20490924].
FAD reacts with palmitoleoyl-CoA(4-) [PMID 1047780, 8973539, 11135616]; palmitoyl-CoA(4-) [PMID 2565344, 3035565, 9510849, 20195903, 20490924]; pentanoyl-CoA; propionyl-CoA(4-) [PMID 2565344, 3035565, 7698750, 8276399, 12359132, 12359260 and 1 more]; sarcosine [PMID 10444331]; sn-glycerol 3-phosphate(2-); stearoyl-CoA(4-) [PMID 2565344, 3035565, 11751554]; succinate(2-) [PMID 6945861]; trans-2-octadecenoyl-CoA.